Curated chemical-gene interactions, Comparative Toxicogenomics Database
Organism: Mus musculus

The compound results in increased expression of mRNA:
- Acaca, Acacb, Acot1, Acot2, Acot3, Acot4, Aldh3a2, Cd36, Cyp17a1, Cyp2b9, Cyp2c38, Cyp4a10, Cyp4a14, Cyp4a31, Ehhadh, Fabp4, Gal3st1, Gpat3, Gpcpd1, Lipg, Scd1 (PMID 37055963)

The compound results in decreased expression of mRNA:
- Cyp1a2, Cyp2c55, Cyp2c70, Cyp51, Cyp7b1, Dhcr7, Elovl7, Fasn, Hmgcs1, Hsd3b2, Hsd3b5, Lss, Msmo1, Nsdhl, Ptgds, Sqle, Srebf1, Ugt2b37 (PMID 37055963)

The compound results in increased expression of protein:
- Acaca, Cd36, Scd1 (PMID 37055963)

The compound results in increased activity of protein:
- Nr1i2 (PMID 21742782)

The compound results in decreased cleavage of protein:
- Srebf1 (PMID 37055963)

Effects on cell and tissue processes:
- the compound results in decreased antral ovarian follicle growth, in Ovarian Follicle, Cells, Cultured (PMID 28486587)
- the compound results in increased apoptotic process, in Ovarian Follicle, Cells, Cultured (PMID 28486587)
- the compound results in increased lipid import into cell, in Liver (PMID 37055963)
- the compound results in increased lipid import into cell, in Liver, Hepatocytes, Cell Line (PMID 37055963)
- the compound results in increased positive regulation of sequestering of triglyceride, in Liver (PMID 37055963)

Compound: 2-acetyltributylcitrate (MeSH C014953)
